Polycystic Kidney Diseases
Organism: Homo sapiens
Source: DisGeNet, disease

Members (3):
PKD1, PRKCSH, SEC63